ULBP1: pathway-derived functional interactions
Reactome functional interaction network. Organism: Homo sapiens.

- ULBP1 is functionally linked, without direction, to [same complex, shared input] HCST, KLRK1.